Inhibition of cystathionine beta-synthase
Key event 1657, AOP-Wiki

Level of organisation: Molecular
Downstream events: Increased Homocysteine level

Part of:
- Inhibition of Cystathionine Beta synthase leading to impaired the early development of anterior-posterior axis (AOP 301, as molecular initiating event)